Regulon: RbsR2 regulon
Species: Lactococcus lactis subsp. lactis Il1403
Database: RegPrecise 3
Biological process: Ribose utilization
Effector: Ribose
Regulator family: LacI
Regulator locus tag: L0145
Regulog: RbsR2 - Streptococcaceae
Regulator type: Transcription factor
Regulation mode: repressor
Size: 6 genes in 1 operons
Method: comparative genomics reconstruction; positions are relative to the first gene's start codon

Regulated operons:
- rbsR2-rbsK-rbsD-rbsA-rbsC-rbsB. Site: TAATGAAAACGGATACAATT at -66 (score 6.2). Genes: rbsR2 (L0145): Transcriptional repressor of ribose utilization RbsR2, LacI family; rbsK (L86157): Ribokinase (EC 2.7.1.15); rbsD (L85737): D-ribose pyranase (D-ribose mutarotase) (EC 5.5.1.n1); rbsA (L84240): Ribose ABC transport system, ATP-binding protein RbsA (TC 3.A.1.2.1); rbsC (L83296): Ribose ABC transport system, permease protein RbsC (TC 3.A.1.2.1); rbsB (L82310): Ribose ABC transport system, periplasmic ribose-binding protein RbsB (TC 3.A.1.2.1).
